IMP biosynthesis via de novo pathway in Spiroplasma citri

Class: Purine metabolism

Sub-pathway: 5-amino-1-(5-phospho-D-ribosyl)imidazole-4-carboxamide from 5-amino-1-(5-phospho-D-ribosyl)imidazole-4-carboxylate
Step 2 of 2: Adenylosuccinate lyase, gene purB, UniProt P52201, EC 4.3.2.2
  N(6)-(1,2-dicarboxyethyl)-AMP => fumarate + AMP [RHEA:16853]
  (2S)-2-[5-amino-1-(5-phospho-beta-D-ribosyl)imidazole-4-carboxamido]succinate => 5-amino-1-(5-phospho-beta-D-ribosyl)imidazole-4-carboxamide + fumarate [RHEA:23920]
  Function: Catalyzes two reactions in de novo purine nucleotide biosynthesis. Catalyzes the breakdown of 5-aminoimidazole- (N-succinylocarboxamide) ribotide (SAICAR or 2-[5-amino-1-(5-phospho-beta-D-ribosyl)imidazole-4-carboxamido]succinate) to 5-aminoimidazole-4-carboxamide ribotide (AICAR or 5-amino-1-(5-phospho-beta-D-ribosyl)imidazole-4-carboxamide) and fumarate, and of adenylosuccinate (ADS or N(6)-(1,2-dicarboxyethyl)-AMP) to adenosine monophosphate (AMP) and fumarate.
